Hdac2: innate immunity interactions
Curated in InnateDB. Organism: Mus musculus.

- Hdac2 physically associates with Alpl promoter (physical association; Alpl DNA). chromatin immunoprecipitation assay, fibroblast, embryonic fibroblast cell line, PMID 22270475
- Hdac2 physically associates with Foxp1 (physical association). anti tag coimmunoprecipitation, epithelial cell, embryonic kidney cell line, PMID 20185820
- Hdac2 physically associates with Foxp4 (physical association). anti tag coimmunoprecipitation, epithelial cell, embryonic kidney cell line, PMID 20185820